Reaction: N-terminal L-methionyl-L-leucyl-[protein] + acetyl-CoA = N-terminal N(alpha)-acetyl-L-methionyl-L-leucyl-[protein] + CoA
Not balanced or not checked.
Compounds:
- N-terminal L-methionyl-L-leucyl-[protein] (MNXM1090529; rheaG:12711)
- acetyl-CoA (MNXM1104266; chebi:57288), C23H34N7O17P3S, charge -4, SMILES CC(=O)SCCNC(=O)CCNC(=O)[C@H](O)C(C)(C)COP(=O)([O-])OP(=O)([O-])OC[C@H]1O[C@@H](N2C=NC3=C2N=CN=C3N)[C@H](O)[C@@H]1OP(=O)([O-])[O-]
- N-terminal N(alpha)-acetyl-L-methionyl-L-leucyl-[protein] (MNXM1090530; rheaG:12712)
- CoA (MNXM727276; chebi:57287), C21H32N7O16P3S, charge -4, SMILES CC(C)(COP(=O)([O-])OP(=O)([O-])OC[C@H]1O[C@@H](N2C=NC3=C2N=CN=C3N)[C@H](O)[C@@H]1OP(=O)([O-])[O-])[C@@H](O)C(=O)NCCC(=O)NCCS

The same reaction in each source database:
- Rhea: N-terminal L-methionyl-L-leucyl-[protein] + acetyl-CoA = N-terminal N(alpha)-acetyl-L-methionyl-L-leucyl-[protein] + CoA + H(+)

Names: N-terminal methionine N(alpha)-acetyltransferase NatC; N-terminal methionine N(alpha)-acetyltransferase NatE
EC numbers: 2.3.1.256 (N-terminal methionine N(alpha)-acetyltransferase NatC); 2.3.1.258 (N-terminal methionine N(alpha)-acetyltransferase NatE)
Source identifiers: Rhea 50520
MetaNetX MNXR169522
